Reaction: H(+) (MNXM1) + a 3-oxoacyl-[acyl-carrier protein] (MNXM7099) + NADPH (MNXM738702) = NADP(+) (MNXM5) + a (3R)-3-hydroxyacyl-[acyl-carrier protein] (MNXM738487)
Mass and charge balanced.

The same reaction in each source database:
- MetaCyc: a (3R)-3-hydroxyacyl-[acyl-carrier protein] + NADP+ <= a 3-oxoacyl-[acyl-carrier protein] + NADPH + H+
- MetaCyc: a (3R)-hydroxymeromycolyl-[acp] + NADP+ <= a 3-oxomeromycolyl-[acp] + NADPH + H+

Names: 3-oxoacyl-[acyl-carrier-protein] reductase
EC numbers: 1.1.1.100 (3-oxoacyl-[acyl-carrier-protein] reductase); 1.1.1.M9
Source identifiers: MetaCyc 3-OXOACYL-ACP-REDUCT-RXN, MetaCyc RXN-18471
MetaNetX MNXR147806
